PLA2G2D (Homo sapiens): relations recorded in KEGG
These relations were computed from reaction records, so a cited paper may support only one of the underlying steps.

PLA2G2D catalyses a step that follows the step catalysed by ACAA1; ACOT12; ACOT4; AWAT2; CPT1A; CPT1B; CPT1C; CPT2; DLAT; ELOVL6; GCAT; GNPNAT1; LRAT; PIGG; SOAT1.
PLA2G2D catalyses a step that precedes the step catalysed by AACS; AASDHPPT; ACAA1; ACER3; ALDH3A1; ALDH3A2; AWAT2; CPT1A; CPT1B; CPT1C; CPT2; DLAT; ELOVL6; GCAT; LRAT; SOAT1.